Pathway figure: Gut microbiome modulates the development of fatty liver
Paper: Can You Trust Your Gut? Implicating a Disrupted Intestinal Microbiome in the Progression of NAFLD/NASH. Kavita Jadhav, et al. Front Endocrinol (Lausanne). 2020;11:592157. PMC7641624, F2
Candidate Homo sapiens genes, from OCR of the figure and alias matching: GPBAR1, GCG, GLP1R, ZGLP1, DNASE2

Caption: The gut microbiome modulates the development of fatty liver. The gut microbiome increases absorption of monosaccharides from the diet, thereby promoting hepatic de novo lipogenesis (DNL) by increasing substrate availability. Upon consumption of a high fat diet, the gut microbiome increases the production of muricholic acid (MCA) in mice. MCA is a potent activator of intestinal farnesoid X-receptor (FXR), which, in turn, activates the ceramide synthesis pathway in intestinal epithelial cells (IECs). Upon reaching the liver, ceramide promotes the cleavage of Srebp-1c, and thus upregulation of the hepatic DNL program. Undigested carbohydrates and fructose are processed by the gut microbiome to generate acetate, a substrate for hepatic DNL. Lastly, secondary bile acids (BAs) generated by the gut microbiome activate the Takeda G protein-coupled receptor (TGR5) expressed in colonic L cells which, in turn, increases the secretion of glucagon-like peptide 1 (GLP-1). GLP-1 inhibits the development of fatty liver both by driving down DNL, and by increasing fatty acid oxidation in hepatocytes (Activation, indicated in yellow; Inhibition, indicated in blue).
